EC 4.2.3.64: (+)-epicubenol synthase

Other names: farnesyl pyrophosphate cyclase
Class: Lyases (EC 4.-.-.-) > Carbon-oxygen lyases (EC 4.2.-.-) > Acting on phosphates (EC 4.2.3.-)
Reaction catalysed:
- (2E,6E)-farnesyl diphosphate + H2O = (+)-epicubenol + diphosphate
Rhea reactions: (2E,6E)-farnesyl diphosphate + H2O = (+)-epicubenol + diphosphate (RHEA:29479)
Comments:
- In the bacteria Streptomyces and the liverwort Heteroscyphus the (+)-isomer is formed in contrast to higher plants where the (-)-isomer is formed.
